Organism: Thermococcus gammatolerans (strain DSM 15229 / JCM 11827 / EJ3)

Sub-pathway: riboflavin from 2-hydroxy-3-oxobutyl phosphate and 5-amino-6-(D-ribitylamino)uracil
Step 1 of 2: 6,7-dimethyl-8-ribityllumazine synthase, gene ribH (TGAM_1257), UniProt C5A697, EC 2.5.1.78
  (2S)-2-hydroxy-3-oxobutyl phosphate + 5-amino-6-(D-ribitylamino)uracil = 6,7-dimethyl-8-(1-D-ribityl)lumazine + phosphate + 2 H2O + H(+) [RHEA:26152]
  Function: Catalyzes the formation of 6,7-dimethyl-8-ribityllumazine by condensation of 5-amino-6-(D-ribitylamino)uracil with 3,4-dihydroxy-2-butanone 4-phosphate. This is the penultimate step in the biosynthesis of riboflavin.
  Evidence for the pathway: by sequence model

Pathway: riboflavin biosynthesis (cofactor biosynthesis) in Thermococcus gammatolerans (strain DSM 15229 / JCM 11827 / EJ3).
